Reaction catalysed:
- 6-tuliposide A = tulipalin A + D-glucose
Rhea reactions: 6-tuliposide A = tulipalin A + D-glucose (RHEA:36071)

Swiss-Prot proteins (6 in 1 organisms):
- Tulipa gesneriana (Garden tulip): TCEA-B1 (R4X244), TCEA-B2 (R4X4V6), TCEA-B3 (R4X5P0), TCEA-B6 (R4X247), TCEA1 (I4DST8), TCEA2 (I4DST9)

This is EC 4.2.99.22, tuliposide A-converting enzyme.
Other names: 6-O-(4 -hydroxy-2 -methylenebutyryl)-D-glucose acyltransferase (lactone-forming); tuliposide-converting enzyme
Class: Lyases (EC 4.-.-.-) > Carbon-oxygen lyases (EC 4.2.-.-) > Other carbon-oxygen lyases (EC 4.2.99.-)
Comments:
- Isolated from the plant Tulipa gesneriana (tulip).
- The reaction is an intramolecular transesterification producing the lactone.
- The enzyme also has a weak activity with 6-tuliposide B and 6-O-benzoyl-D-glucose.
